mevalonate-3-phosphate-5-kinase
KEGG ortholog K18690
EC: 2.7.1.186

Reactions catalysed:
(R)-Mevalonate 3-phosphate + ATP <=> (R)-Mevalonate 3,5-bisphosphate + ADP (R10780)

Pathways:
Terpenoid backbone biosynthesis (map00900)
Metabolic pathways (map01100)
Biosynthesis of secondary metabolites (map01110)

Modules:
C5 isoprenoid biosynthesis, mevalonate pathway, archaea (M00849)

Functional classification:
Enzymes > 2. Transferases > 2.7  Transferring phosphorus-containing groups > 2.7.1  Phosphotransferases with an alcohol group as acceptor > 2.7.1.186  mevalonate-3-phosphate 5-kinase

Cross-references:
COG: COG2074

References:
Vinokur JM et al. Evidence of a novel mevalonate pathway in archaea. Biochemistry 53:4161-8 (2014) doi:10.1021/bi500566q
